DNAJC12 (DnaJ (Hsp40) homolog, subfamily C, member 12)
Signalling relations curated in SPIKE. Organism: Homo sapiens.

Upstream: MYC activates (+) DNAJC12 by transcription regulation. MYC putative target genes [Zeller 2006, PMID 17093053]